Reaction: Histidyl-Glutaminyl-Alanine (MNXM744738) [side 1] = Histidyl-Glutaminyl-Alanine (MNXM744738) [side 2]
Mass and charge balanced. Transport between compartments.

The same reaction in each source database:
- BiGG: Histidyl-Glutaminyl-Alanine [model boundary] = Histidyl-Glutaminyl-Alanine [extracellular]

Names: Exchange of HisGlnAla

Source identifiers: BiGG EX_hisglnala_e
MetaNetX MNXR156826
